C1b-C1b:O1a+*-*+Z:C1c-C1c
KEGG reaction class RC01246 (atom-type changes at the reaction centre, the different atoms and the matched atoms)

[Substrate-product pairs]
  L-Serine / L-Selenocystathionine
  L-Seryl-tRNA(Sec) / L-Selenocysteinyl-tRNA(Sec)

[Reactions]
  L-Serine + Selenohomocysteine <=> L-Selenocystathionine + H2O (R04942)
  L-Seryl-tRNA(Sec) + Selenophosphoric acid <=> L-Selenocysteinyl-tRNA(Sec) + Orthophosphate (R08219)

[Pathways]
  Selenocompound metabolism (rn00450)
  Aminoacyl-tRNA biosynthesis (rn00970)

[Orthologs]
  L-seryl-tRNA(Ser) seleniumtransferase [EC:2.9.1.1] (K01042)
  cystathionine beta-synthase [EC:4.2.1.22] (K01697)
  cysteine synthase / O-phosphoserine sulfhydrylase / cystathionine beta-synthase [EC:2.5.1.47 2.5.1.65 4.2.1.22] (K10150)
